Reaction: H(+) + NADPH + D-arabinono-1,4-lactone = D-arabinose + NADP(+)
Mass and charge balanced.
Compounds:
- H(+) (MNXM1; mnx:PROTON), H, charge 1, SMILES [H+]
- NADPH (MNXM738702; chebi:57783), C21H26N7O17P3, charge -4, SMILES NC(=O)C1=CN([C@@H]2O[C@H](COP(=O)([O-])OP(=O)([O-])OC[C@H]3O[C@@H](N4C=NC5=C4N=CN=C5N)[C@H](OP(=O)([O-])[O-])[C@@H]3O)[C@@H](O)[C@H]2O)C=CC1
- D-arabinono-1,4-lactone (MNXM778; chebi:16292), C5H8O5, charge 0, SMILES O=C1O[C@H](CO)[C@@H](O)[C@@H]1O
- D-arabinose (MNXM544; chebi:46994), C5H10O5, charge 0, SMILES OC1OC[C@@H](O)[C@@H](O)[C@@H]1O
- NADP(+) (MNXM5; chebi:58349), C21H25N7O17P3, charge -3, SMILES NC(=O)C1=CC=C[N+]([C@@H]2O[C@H](COP(=O)([O-])OP(=O)([O-])OC[C@H]3O[C@@H](N4C=NC5=C4N=CN=C5N)[C@H](OP(=O)([O-])[O-])[C@@H]3O)[C@@H](O)[C@H]2O)=C1

The same reaction in each source database:
- BiGG: H+ + Nicotinamide adenine dinucleotide phosphate - reduced + D Arabinono 1 4 lactone C5H8O5 = Nicotinamide adenine dinucleotide phosphate + D Arabinose C5H10O5
- KEGG: D-Arabinose + NADP+ <=> D-Arabinono-1,4-lactone + NADPH + H+
- Rhea: D-arabinose + NADP(+) = D-arabinono-1,4-lactone + NADPH + H(+)
- ModelSEED: NADP + D-Arabinose = NADPH + H+ + D-Arabinono-1,4-lactone

Names: D arabinose 1 dehydrogenase NADP; D-arabinose:NADP+ 1-oxidoreductase; D-Arabinose:NADP+ 1-oxidoreductase; D-arabinose 1-dehydrogenase (NADP); D-arabinose dehydrogenase [NAD(P)+] heavy chain; R01575; D-arabinose 1-dehydrogenase [NAD(P)(+)]; D-arabinose 1-dehydrogenase (NADP(+))
EC numbers: 1.1.1.117 (D-arabinose 1-dehydrogenase [NAD(P)(+)]); 1.1.1.427 (D-arabinose 1-dehydrogenase (NADP(+)))
Source identifiers: BiGG ARAB1D2, KEGG R01575, Rhea 21892, ModelSEED rxn01150
MetaNetX MNXR95908
